Coenzyme A biosynthesis in Bacillus anthracis (strain CDC 684 / NRRL 3495)

Class: Cofactor biosynthesis

Sub-pathway: CoA from (R)-pantothenate
Step 1 of 5: Type III pantothenate kinase, gene coaX (BAMEG_0078), UniProt C3LJ39, EC 2.7.1.33
  (R)-pantothenate + ATP = (R)-4'-phosphopantothenate + ADP + H(+) [RHEA:16373]
  Cofactors: NH4(+), K(+)
  Location: Cytoplasm
  Function: Catalyzes the phosphorylation of pantothenate (Pan), the first step in CoA biosynthesis.
  Evidence for the pathway: by sequence model
Step 4 of 5: Phosphopantetheine adenylyltransferase, gene coaD (BAMEG_4179), UniProt C3LHZ4, EC 2.7.7.3
  (R)-4'-phosphopantetheine + ATP + H(+) = 3'-dephospho-CoA + diphosphate [RHEA:19801]
  Cofactors: Mg(2+)
  Location: Cytoplasm
  Evidence for the pathway: by sequence model
